Relations of Homo sapiens KRT36 in Comparative Toxicogenomics Database, through Pathway Commons

KRT36 is affected by Arsenic [PMID 31135185]; Resveratrol [PMID 23557933]; caffeine [PMID 31195006]; folic acid [PMID 21867686]; valproic acid [PMID 29154799]; vanadyl sulfate [PMID 16330358].